Glutamate metabolism in Acetobacter pomorum
Subsystem of Ankrah2021 - Genome scale metabolic model of Drosophila gut microbe Acetobacter pomorum (BioModels MODEL2002040003), a genome-scale metabolic model of Acetobacter pomorum. It holds 3 reactions and 6 genes.

reaction | equation | compartment | EC | gene rule | PMID
4-aminobutyrate transaminase | 4-Aminobutanoate + 2-Oxoglutarate => L-Glutamate + Succinic semialdehyde | cytoplasm | 2.6.1.19 | ApDm4_1008 | -
Glutamate racemase | L-Glutamate <=> D-Glutamate | cytoplasm | 5.1.1.3 | ApDm4_0758 or ApDm4_1338 | -
Succinate-semialdehyde dehydrogenase (NAD) | H2O + NAD+ + Succinic semialdehyde => 2 H+ + NADH + Succinate | cytoplasm | 1.2.1.24, 1.2.1.16 | ApDm4_0213 or ApDm4_0194 or ApDm4_1864 | -